# EBV BGLF4 to RIG-I-like receptor signaling pathway
KEGG network element N00470, Homo sapiens
Type: Pathogen

Definition
BGLF4 -| IRF3

Steps
1) BGLF4 inhibits IRF3.

Perturbants
* K19455 (BGLF4)  BGLF4; EBV serine/threonine-protein kinase BGLF4

Genes
* IRF3; interferon regulatory factor 3 (GeneID 3661)

Network maps
* RLR signaling (nt06519)
* Epstein-Barr virus (EBV) (nt06165)

Pathways
* Epstein-Barr virus infection (hsa05169)

Diseases
* Burkitt lymphoma (H00008)
* Hodgkin lymphoma (H00007)
* Nasopharyngeal cancer (H00054)

References
* Hoffmann HH et al. Interferons and viruses: an evolutionary arms race of molecular interactions. Trends Immunol 36:124-38 (2015) doi:10.1016/j.it.2015.01.004
* Wang JT et al. Epstein-Barr virus BGLF4 kinase suppresses the interferon regulatory factor 3 signaling pathway. J Virol 83:1856-69 (2009) doi:10.1128/JVI.01099-08
